MNXR100264: Transport of Glutamine by y+LAT1 or y+LAT2 with co-transporter of h in small intestine and kidney

Reaction: PMF [side 1] + L-glutamine [side 1] + L-arginine [side 2] = PMF [side 2] + L-glutamine [side 2] + L-arginine [side 1]
Mass and charge balanced. Transport between compartments.
Compounds:
- PMF (MNXM01; mnx:PMF), H, charge 1, SMILES [H+]
- L-glutamine (MNXM37; chebi:58359), C5H10N2O3, charge 0, SMILES NC(=O)CC[C@H]([NH3+])C(=O)[O-]
- L-arginine (MNXM739527; chebi:32682), C6H15N4O2, charge 1, SMILES NC(=[NH2+])NCCC[C@H]([NH3+])C(=O)[O-]

The same reaction in each source database:
- BiGG GLNyLATthc (Transport of Glutamine by y+LAT1 or y+LAT2 with co-transporter of h in small intestine and kidney): L-Glutamine [cytosol] + H+ [cytosol] + L-Arginine [extracellular] = L-Arginine [cytosol] + L-Glutamine [extracellular] + H+ [extracellular]
- VMH GLNyLATthc: h [extracellular] + L-glutamine [extracellular] + L-arginine [cytosol] => h [cytosol] + L-glutamine [cytosol] + L-arginine [extracellular]
